a trans-enoyl-CoA(n) (cpd16132) in ModelSEED biochemistry

Formed in:
- FAD + an acyl-CoA(n) <=> FADH2 + a trans-enoyl-CoA(n) (rxn11061)
Consumed in:
- H2O + a trans-enoyl-CoA(n) <=> a L-3-hydroxyacyl-CoA(n) (rxn11044)